Bungarotoxins
Sus scrofa, Comparative Toxicogenomics Database, MeSH D002038

Bungarotoxins results in increased expression of protein:
- CRP (PMID 34343594)

Bungarotoxins results in decreased expression of protein:
- GLUL (PMID 34343594)

Effects on cell and tissue processes:
- Bungarotoxins results in decreased creatinine metabolic process, in Serum (PMID 34343594)
- [Bungarotoxins results in decreased creatinine metabolic process] which results in increased abundance of Creatinine, in Serum (PMID 34343594)
- Bungarotoxins results in decreased leukocyte homeostasis, in Blood (PMID 34343594)
- Bungarotoxins affects metabolic process, in Serum (PMID 34343594)
- [Bungarotoxins affects metabolic process] which results in decreased abundance of 1,2-Dipalmitoylphosphatidylcholine, in Serum (PMID 34343594)
- [Bungarotoxins affects metabolic process] which results in decreased abundance of 1,2-oleoylphosphatidylcholine, in Serum (PMID 34343594)
- [Bungarotoxins affects metabolic process] which results in decreased abundance of 1-methylxanthine, in Serum (PMID 34343594)
- [Bungarotoxins affects metabolic process] which results in decreased abundance of 1-oleoyl lysophosphatidylcholine, in Serum (PMID 34343594)
- [Bungarotoxins affects metabolic process] which results in decreased abundance of 1-palmitoyl-2-lysophosphatidylcholine, in Serum (PMID 34343594)
- [Bungarotoxins affects metabolic process] which results in decreased abundance of 1-stearoyl-2-oleoyl-sn-glycero-3-phosphocholine, in Serum (PMID 34343594)
- [Bungarotoxins affects metabolic process] which results in decreased abundance of 2-toluic acid, in Serum (PMID 34343594)
- [Bungarotoxins affects metabolic process] which results in decreased abundance of 3,4-dihydroxybenzoate, in Serum (PMID 34343594)
- [Bungarotoxins affects metabolic process] which results in decreased abundance of 3-(indol-3-yl)propionic acid, in Serum (PMID 34343594)
- [Bungarotoxins affects metabolic process] which results in decreased abundance of 3-phenyllactic acid, in Serum (PMID 34343594)
- [Bungarotoxins affects metabolic process] which results in decreased abundance of 5,6-dihydrothymine, in Serum (PMID 34343594)
- [Bungarotoxins affects metabolic process] which results in decreased abundance of 6-deoxyglucose, in Serum (PMID 34343594)
- [Bungarotoxins affects metabolic process] which results in decreased abundance of alpha-hydroxyisocaproic acid, in Serum (PMID 34343594)
- [Bungarotoxins affects metabolic process] which results in decreased abundance of Betaine, in Serum (PMID 34343594)
- [Bungarotoxins affects metabolic process] which results in decreased abundance of Carnosine, in Serum (PMID 34343594)
- [Bungarotoxins affects metabolic process] which results in decreased abundance of cholesteryl sulfate, in Serum (PMID 34343594)
- [Bungarotoxins affects metabolic process] which results in decreased abundance of Citrulline, in Serum (PMID 34343594)
- [Bungarotoxins affects metabolic process] which results in decreased abundance of confertifolin, in Serum (PMID 34343594)
- [Bungarotoxins affects metabolic process] which results in decreased abundance of Creatinine, in Serum (PMID 34343594)
- [Bungarotoxins affects metabolic process] which results in decreased abundance of erucyl amide, in Serum (PMID 34343594)
- [Bungarotoxins affects metabolic process] which results in decreased abundance of Glutamine, in Serum (PMID 34343594)
- [Bungarotoxins affects metabolic process] which results in decreased abundance of Glycine, in Serum (PMID 34343594)
- [Bungarotoxins affects metabolic process] which results in decreased abundance of hippuric acid, in Serum (PMID 34343594)
- [Bungarotoxins affects metabolic process] which results in decreased abundance of Indican, in Serum (PMID 34343594)
- [Bungarotoxins affects metabolic process] which results in decreased abundance of Leucine, in Serum (PMID 34343594)
- [Bungarotoxins affects metabolic process] which results in decreased abundance of lysophosphatidylethanolamine, in Serum (PMID 34343594)
- [Bungarotoxins affects metabolic process] which results in decreased abundance of myristoyllysophosphatidylcholine, in Serum (PMID 34343594)
- [Bungarotoxins affects metabolic process] which results in decreased abundance of N(delta)-acetylornithine, in Serum (PMID 34343594)
- [Bungarotoxins affects metabolic process] which results in decreased abundance of N-isovalerylglycine, in Serum (PMID 34343594)
- [Bungarotoxins affects metabolic process] which results in decreased abundance of Oxyquinoline, in Serum (PMID 34343594)
- [Bungarotoxins affects metabolic process] which results in decreased abundance of phenylacetylglycine, in Serum (PMID 34343594)
- [Bungarotoxins affects metabolic process] which results in decreased abundance of Proline, in Serum (PMID 34343594)
- [Bungarotoxins affects metabolic process] which results in decreased abundance of Pyrrolidonecarboxylic Acid, in Serum (PMID 34343594)
- [Bungarotoxins affects metabolic process] which results in decreased abundance of Saccharin, in Serum (PMID 34343594)
- [Bungarotoxins affects metabolic process] which results in decreased abundance of stearoyl alpha-lysolecithin, in Serum (PMID 34343594)
- [Bungarotoxins affects metabolic process] which results in decreased abundance of Tryptophan, in Serum (PMID 34343594)
- [Bungarotoxins affects metabolic process] which results in decreased abundance of vanillin, in Serum (PMID 34343594)
- [Bungarotoxins affects metabolic process] which results in decreased abundance of Vigabatrin, in Serum (PMID 34343594)
- [Bungarotoxins affects metabolic process] which results in increased abundance of 13-hydroxy-9,11-octadecadienoic acid, in Serum (PMID 34343594)
- [Bungarotoxins affects metabolic process] which results in increased abundance of 16-hydroxypalmitic acid, in Serum (PMID 34343594)
- [Bungarotoxins affects metabolic process] which results in increased abundance of 2-hydroxybutyric acid, in Serum (PMID 34343594)
- [Bungarotoxins affects metabolic process] which results in increased abundance of 4-chlorohippuric acid, in Serum (PMID 34343594)
- [Bungarotoxins affects metabolic process] which results in increased abundance of alpha-Linolenic Acid, in Serum (PMID 34343594)
- [Bungarotoxins affects metabolic process] which results in increased abundance of beta-glucono-1,5-lactone, in Serum (PMID 34343594)
- [Bungarotoxins affects metabolic process] which results in increased abundance of Deoxyuridine, in Serum (PMID 34343594)
- [Bungarotoxins affects metabolic process] which results in increased abundance of eicosenoic acid, in Serum (PMID 34343594)
- [Bungarotoxins affects metabolic process] which results in increased abundance of gamma-Linolenic Acid, in Serum (PMID 34343594)
- [Bungarotoxins affects metabolic process] which results in increased abundance of Glucose, in Serum (PMID 34343594)
- [Bungarotoxins affects metabolic process] which results in increased abundance of Linoleic Acid, in Serum (PMID 34343594)
- [Bungarotoxins affects metabolic process] which results in increased abundance of Mannose, in Serum (PMID 34343594)
- [Bungarotoxins affects metabolic process] which results in increased abundance of margaric acid, in Serum (PMID 34343594)
- [Bungarotoxins affects metabolic process] which results in increased abundance of Monoglycerides, in Serum (PMID 34343594)
- [Bungarotoxins affects metabolic process] which results in increased abundance of Myristic Acid, in Serum (PMID 34343594)
- [Bungarotoxins affects metabolic process] which results in increased abundance of Niacinamide, in Serum (PMID 34343594)
- [Bungarotoxins affects metabolic process] which results in increased abundance of N-methyl-2-pyridone-5-carboxamide, in Serum (PMID 34343594)
- [Bungarotoxins affects metabolic process] which results in increased abundance of palmidrol, in Serum (PMID 34343594)
- [Bungarotoxins affects metabolic process] which results in increased abundance of palmitoleic acid, in Serum (PMID 34343594)
- [Bungarotoxins affects metabolic process] which results in increased abundance of Ribose, in Serum (PMID 34343594)
- [Bungarotoxins affects metabolic process] which results in increased abundance of Sphingomyelins, in Serum (PMID 34343594)
- [Bungarotoxins affects metabolic process] which results in increased abundance of stearic acid, in Serum (PMID 34343594)
- [Bungarotoxins affects metabolic process] which results in increased abundance of Thymidine, in Serum (PMID 34343594)
- [Bungarotoxins affects metabolic process] which results in increased abundance of Thymine, in Serum (PMID 34343594)
- Bungarotoxins results in increased positive regulation of cytolysis, in Serum (PMID 34343594)
- Bungarotoxins results in decreased potassium ion homeostasis, in Serum (PMID 34343594)
- [Bungarotoxins results in decreased potassium ion homeostasis] which results in decreased abundance of Potassium, in Serum (PMID 34343594)
